Organism: Homo sapiens
Category: Drug Action

Compounds and other labels in the diagram:
Prilocaine

Pathway: Prilocaine Drug Metabolism Action Pathway (SMP0143193, PW144861)